MNXR123625: cis,cis-delta11,29-3-hydroxyC48:2-[acyl-carrier protein] dehydratase

Reaction: a cis,cis-delta11,29-3-hydroxy C48:2-[acp] = a trans-delta2-cis,cis-delta11,29-C48:3-[acp] + H2O
Mass and charge balanced.
Compounds:
- a cis,cis-delta11,29-3-hydroxy C48:2-[acp] (MNXM11015; metacycM:cis-cis-D11-29-3-hydroxyC48-2-ACPs), C62H115N3O10PS*2, charge -1, SMILES [*]N[C@@H](COP(=O)([O-])OCC(C)(C)[C@@H](O)C(=O)NCCC(=O)NCCSC(=O)C[C@H](O)CCCCCCC/C=C\CCCCCCCCCCCCCCCC/C=C\CCCCCCCCCCCCCCCCCC)C([*])=O
- a trans-delta2-cis,cis-delta11,29-C48:3-[acp] (MNXM13106; metacycM:trans-D2-cis-cis-D11-29-C48-3-ACPs), C62H113N3O9PS*2, charge -1, SMILES [*]N[C@@H](COP(=O)([O-])OCC(C)(C)[C@@H](O)C(=O)NCCC(=O)NCCSC(=O)/C=C/CCCCCCC/C=C\CCCCCCCCCCCCCCCC/C=C\CCCCCCCCCCCCCCCCCC)C([*])=O
- H2O (WATER; mnx:WATER), H2O, charge 0, SMILES [H]O[H]
EC numbers: 4.2.1.M2

The same reaction in each source database:
- MetaCyc RXN1G-884 (cis,cis-delta11,29-3-hydroxyC48:2-[acyl-carrier protein] dehydratase): a cis,cis-delta11,29-3-hydroxy C48:2-[acp] => a trans-delta2-cis,cis-delta11,29-C48:3-[acp] + H2O
- ModelSEED rxn26713 (cis,cis-delta11,29-3-hydroxyC48:2-[acyl-carrier protein] dehydratase; RXN1G-884.c): a cis,cis-delta11,29-3-hydroxyC48:2-[acp] = H2O + a trans-delta2-cis,cis-delta11,29-C48:3-[acp]
